ELP1
Organism: Homo sapiens

Complexes listed under this subunit:
- HT_SC_Cluster54: ELP1, ELP2, ELP5, ELP4, KTI12, ELP3 [Compleat]
- Elongator complex: ELP1, ELP2, ELP5, ELP4, ELP3 [Compleat; PMID 11689709]
- Elongator holo complex: ELP1, ELP2, ELP4, ELP3 [CFinder, CORUM, Compleat, Havugimana2012; PMID 11714725]
- Elongator complex: ELP1 x2, ELP6, ELP2 x2, ELP5, ELP4, ELP3 x2 [CORUM, ComplexPortal, SIGNOR; PMID 17320508, 14755292, 22854966]
- Elongator core complex: ELP1 x2, ELP2, ELP3 [CORUM, Compleat, PDB, hu.MAP, hu.MAP2; PMID 10024884, 10777588, 11714725, 10445034; PDB:8ptx, PDB:8pty, PDB:8ptz, PDB:8pu0]